Pathway figure: Dose-Duration Reciprocity for G protein activation: Modulation of kinase to substrate ratio alters cell signaling
Paper: Dose-Duration Reciprocity for G protein activation: Modulation of kinase to substrate ratio alters cell signaling. Kang-Ling Liao, et al. PLoS One. 2017;12(12):e0190000. PMC5747438, F1

Caption: The hypothesis is that the AtRGS1 level affects the phosphorylation percentage in G protein signaling pathway and the level of activation of the G protein pathway. (A). The relationship between phosphorylated AtRGS1 and the ratio AtRGS1:WNK kinases. The natural variation in expression levels among transformed cells will be used to test this hypothesis. (B). Network of G protein signaling pathway. This model is taken from Fu, et al 2014. The added red box marks the process affected by our hypothesis.
